Curated chemical-gene interactions, Comparative Toxicogenomics Database
Organism: Scarus ghobban

The compound results in increased activity of protein:
- ALAD (PMID 16879869)

Compound: Environmental Pollutants (MeSH D004785)
